Category: Focal Cortical Dysplasia of Taylor, Type IIb
Organism: Homo sapiens
Source: DisGeNet, disease

Members (3):
MTOR, TSC1, TSC2